Organism: Shewanella denitrificans (strain OS217 / ATCC BAA-1090 / DSM 15013)

Member: tRNA-cytidine(32) 2-sulfurtransferase, gene ttcA (Sden_1841), UniProt Q12N51, EC 2.8.1.-
  cytidine(32) in tRNA + S-sulfanyl-L-cysteinyl-[cysteine desulfurase] + AH2 + ATP => 2-thiocytidine(32) in tRNA + L-cysteinyl-[cysteine desulfurase] + A + AMP + diphosphate + H(+) [RHEA:57048]
  Cofactors: Mg(2+), [4Fe-4S] cluster
  Location: Cytoplasm
  Function: Catalyzes the ATP-dependent 2-thiolation of cytidine in position 32 of tRNA, to form 2-thiocytidine (s(2)C32). The sulfur atoms are provided by the cysteine/cysteine desulfurase (IscS) system.
  Evidence for the pathway: by sequence model

Pathway: tRNA modification in Shewanella denitrificans (strain OS217 / ATCC BAA-1090 / DSM 15013).
